Cellular signalling with NO and cGMP (modified from Murad, )
PDE5 inhibitors – pharmacology and clinical applications 20 years after sildenafil discovery. K‐E Andersson. Br J Pharmacol. 2018 Jul;175(13):2554-2565. PMC6003652, F1

Cellular signalling with NO and cGMP (modified from Murad, ). NO is synthesized by the oxidation of L‐arginine catalysed by NOS. NO mediates its biological effects by activating sGC and increasing cGMP synthesis from GTP. cGC can also be activated by non‐NO‐dependent activators and stimulators (BAY compounds): NO‐independent, haem‐dependent stimulators of sGC (BAY 41–2272, BAY 41–8523, BAY 63–2521 and BAY 60–4552) and NO‐independent, haem‐independent sGC activators (HMR 1766, BAY 58–2667 and BAY 60–2770). The cGMP formed activates cation channels but also cGMP‐dependent protein kinases (cGKs), which, in turn, activate certain proteins (myosin phosphatase, inositol 1,4,5‐trisphosphate receptor I (IP(3)RI)‐associated protein = IRAG, and vasodilator‐stimulated phosphoprotein = VASP), resulting in, for example, smooth muscle relaxation, platelet inhibition and cell growth/differentiation. THe effects of cGMP are terminated by PDE5, which breaks down its phosphodiester bond, an effect prevented by PDE5 inhibitors. It should be emphasized that the effects of PDE5 inhibitors are crucially dependent on the activity of the NO/GC/cGMP pathway.

Candidate Homo sapiens genes, from OCR of the figure and alias matching: NT5C2, VASP, SGCB
